Reaction: Reduced acceptor + benzoyl-CoA + 2 ATP = cyclohexa-1,5-diene-1-carbonyl-CoA + 2 ADP + Acceptor + 2 phosphate
Not balanced or not checked.
Compounds:
- Reduced acceptor (MNXM1102420; sabiorkM:3063)
- benzoyl-CoA (MNXM1363941; chebi:57369), C28H36N7O17P3S, charge -4, SMILES CC(C)(COP(=O)([O-])OP(=O)([O-])OC[C@H]1O[C@@H](N2C=NC3=C2N=CN=C3N)[C@H](O)[C@@H]1OP(=O)([O-])[O-])[C@@H](O)C(=O)NCCC(=O)NCCSC(=O)C1=CC=CC=C1
- ATP (MNXM3; chebi:30616), C10H12N5O13P3, charge -4, SMILES NC1=NC=NC2=C1N=CN2[C@@H]1O[C@H](COP(=O)([O-])OP(=O)([O-])OP(=O)([O-])[O-])[C@@H](O)[C@H]1O
- cyclohexa-1,5-diene-1-carbonyl-CoA (MNXM1657; chebi:57374), C28H38N7O17P3S, charge -4, SMILES CC(C)(COP(=O)([O-])OP(=O)([O-])OC[C@H]1O[C@@H](N2C=NC3=C2N=CN=C3N)[C@H](O)[C@@H]1OP(=O)([O-])[O-])[C@@H](O)C(=O)NCCC(=O)NCCSC(=O)C1=CCCC=C1
- ADP (MNXM40333; chebi:456216), C10H12N5O10P2, charge -3, SMILES NC1=NC=NC2=C1N=CN2[C@@H]1O[C@H](COP(=O)([O-])OP(=O)([O-])[O-])[C@@H](O)[C@H]1O
- Acceptor (MNXM8975; keggC:C00028)
- phosphate (MNXM9; chebi:43474), HO4P, charge -2, SMILES [H]OP(=O)([O-])[O-]

The same reaction in each source database:
- SABIO-RK: 2 ATP + Benzoyl-CoA + Reduced acceptor = 2 ADP + 2 Phosphate + Acceptor + S-1,5-Cyclohexadiene-1-carboxylate coenzymeA

Names: benzoyl-CoA reductase
EC numbers: 1.3.7.8 (benzoyl-CoA reductase)
Source identifiers: SABIO-RK 2384
MetaNetX MNXR151512
